# C1b-C1x:O2b+*-*+C1z:C2b-C1y; C1b-C2x:*-*:C1b+C2c-C1x+C2y; C2b-C1y:*-C1z:C1b+C2c-C1x+C2y; C2b-C1z:*+*-C1x+C1y:C1b+C2c-C1x+C1c; C2c-C1c:*-*:C1a+C1b+C2b-C1a+C1b+C1z
KEGG reaction class RC02705 (atom-type changes at the reaction centre, the different atoms and the matched atoms)

[Substrate-product pairs]
* trans,trans-Farnesyl diphosphate / 7-epi-Sesquithujene
* trans,trans-Farnesyl diphosphate / Sesquithujene

[Reactions]
* trans,trans-Farnesyl diphosphate <=> 7-epi-Sesquithujene + Diphosphate (R09901)
* trans,trans-Farnesyl diphosphate <=> Sesquithujene + Diphosphate (R09902)
